References for The Myelin Proteolipid Protein (MPLP) Family (TC 9.B.38)
============================================================

Cai, L., Z. Liao, S. Li, R. Wu, J. Li, F. Ren, and H. Zhang. (2022). PLP1 may serve as a potential diagnostic biomarker of uterine fibroids. Front Genet 13: 1045395.
Takamori, S., M. Holt, K. Stenius, E.A. Lemke, M. Gronborg, D. Riedel, H. Urlaub, S. Schenck, B. Brugger, P. Ringler, S.A. Muller, B. Rammner, F. Grater, J.S. Hub, B.L. De Groot, G. Mieskes, Y. Moriyama, J. Klingauf, H. Grubmuller, J. Heuser, F. Wieland, and R. Jahn. (2006). Molecular anatomy of a trafficking organelle. Cell 127: 831-846.